In the central nervous system, DRD2 signaling is mainly mediated via G-alpha-o (inhibitory), inhibiting adenylate cyclase (Human).
Organism: Homo sapiens
Type: Gene Ontology causal activity model
Gene products: ADCY6, DRD2, GNAO1

Activities:
1. dopamine neurotransmitter receptor activity, coupled via Gi/Go, enabled by DRD2 [PMID 33353947]
   input: GNAO1 [PMID 39103320]; dopaminium(1+) [PMID 33353947]
   occurs in: postsynaptic membrane (part of central nervous system) [GO_REF:0000024]
   part of: adenylate cyclase-inhibiting dopamine receptor signaling pathway [PMID 33353947]
   directly positively regulates (+) step 2 (GNAO1 G protein activity) [PMID 35851571]
2. G protein activity, enabled by GNAO1 [GO_REF:0000024]
   occurs in: cytoplasmic side of plasma membrane [PMID 33408414]
   part of: adenylate cyclase-inhibiting dopamine receptor signaling pathway [PMID 39103320]
   directly negatively regulates (-) step 3 (ADCY6 adenylate cyclase activity)
3. adenylate cyclase activity, enabled by ADCY6 [PMID 17916776, PMID 23842570]
   output: 3',5'-cyclic AMP [PMID 17916776, PMID 23842570]
   part of: adenylate cyclase-inhibiting serotonin receptor signaling pathway [GO_REF:0000024]